Regulon: CcpC regulon
Species: Bacillus amyloliquefaciens FZB42
Database: RegPrecise 3
Biological process: Citrate metabolism
Effector: Citrate
Regulator family: LysR
Regulator locus tag: RBAM_013910
Regulog: CcpC - Bacillales
Regulator type: Transcription factor
Regulation mode: repressor
Size: 4 genes in 2 operons
Method: comparative genomics reconstruction; positions are relative to the first gene's start codon

Regulated operons:
Operon citB
  Site: ATAAGACGATCTTAT at -146 (score 5.3)
  citB (RBAM_017800): Aconitate hydratase ( EC 4.2.1.3 )
Operon citZ-icd-mdh
  Site: ATAAGAATTTGTTAT at -172 (score 5.5)
  citZ (RBAM_026180): Citrate synthase (EC 2.3.3.1)
  icd (RBAM_026170): Isocitrate dehydrogenase [NADP] (EC 1.1.1.42)
  mdh (RBAM_026160): Malate dehydrogenase (EC 1.1.1.37)
